Organism: Homo sapiens
Type: enzyme
Location: Membrane; Single-pass type I membrane protein
General function: Involved in cytoskeletal protein binding
Specific function: Cell surface proteoglycan that bears heparan sulfate
Domains: Syndecan (PF01034)

Associated metabolites
Heparan sulfate

Gene Ontology
Component: membrane; cell part
Function: cytoskeletal protein binding; protein binding; binding

References
PMID 15489334, PMID 11780052, PMID 18083107, PMID 19534553, PMID 17389395, PMID 16007225, PMID 1500433, PMID 7916598, PMID 8797100, PMID 11456484, PMID 12842047, PMID 16533050

Protein: Syndecan-4 (gene SDC4, UniProt P31431, HMDBP02435, locus 20q12); also called Amphiglycan, Ryudocan core protein, SYND4